Taxol biosynthesis in Taxus brevifolia (Pacific yew)

Class: Alkaloid biosynthesis

Sub-pathway: taxa-4(20),11-dien-5alpha-ol from geranylgeranyl diphosphate
Step 1 of 2: Taxadiene synthase, gene TDC1, UniProt Q41594, EC 4.2.3.17
  (2E,6E,10E)-geranylgeranyl diphosphate => taxa-4(5),11(12)-diene + diphosphate [RHEA:20912] PMID:7574719
  Cofactors: Mg(2+)
  Location: Plastid, chloroplast
  Function: Lyase involved in the biosynthesis of the natural product tetracyclic diterpenoid paclitaxel (taxol), a chemotherapy medication used against several types of solid cancers (PubMed:7574719). Catalyzes the cyclization of the ubiquitous isoprenoid intermediate geranylgeranyl diphosphate to taxa-4,11-diene, the parent olefin with a taxane skeleton (PubMed:7574719).
  Evidence for the pathway: experimental (PMID:7574719)
